arl3l2 (ZFIN:ZDB-GENE-040426-1678)
Organism: Danio rerio
Type: Gene Ontology causal activity model

Annotated activities:
- arl3l2 acts causally upstream of or within regulation of axon extension involved in axon guidance [genetic interaction: PMID 23749482]
- arl3l2 acts causally upstream of or within optomotor response [mutant phenotype: PMID 27079236]